Phyh (MGI:MGI:891978)
Organism: Mus musculus
Type: Gene Ontology causal activity model

Annotated activities:
- Phyh has catalytic activity [direct assay: PMID 9326939]
- Phyh acts causally upstream of or within fatty acid alpha-oxidation [direct assay: PMID 9326939]
- Phyh has protein binding; input Phyhip [physical interaction: PMID 10686344]
- Phyh has protein binding; input Acsl6 [physical interaction: PMID 12767919]
Other statements:
- Phyh (located in mitochondrion) [high throughput direct assay: PMID 18614015]
- Phyh (located in peroxisome) [author statement supported by traceable reference: PMID 9326939]